An enzyme class
Reactions measured:
- UDPglucose + Dolichyl phosphate <-> UDP + Dolichyl beta-D-glucosyl phosphate

EC 2.4.1.117, dolichyl-phosphate beta-glucosyltransferase (SABIO-RK enzyme)
Other names: UDP-glucose:dolichyl-phosphate beta-D-glucosyltransferase; polyprenyl phosphate:UDP-D-glucose glucosyltransferase; UDP-glucose dolichyl-phosphate glucosyltransferase; uridine diphosphoglucose-dolichol glucosyltransferase; UDP-glucose:dolichol phosphate glucosyltransferase; UDP-glucose:dolicholphosphoryl glucosyltransferase; UDP-glucose:dolichyl monophosphate glucosyltransferase; UDP-glucose:dolichyl phosphate glucosyltransferase
Class: Transferases > Glycosyltransferases > Hexosyltransferases